Curated chemical-gene interactions, Comparative Toxicogenomics Database
Organism: Lumbriculus variegatus

The compound results in increased expression of mRNA:
- AQP4, CTSL, GPX3, GRN, H3F3B, SLC48A1, TMSB (PMID 23178640)

The compound results in decreased expression of mRNA:
- DDAH1, DOK5, ENDOU, PRSS1, SCD5, TPSB2 (PMID 23178640)

Compound: Cadmium Chloride (MeSH D019256)
